EC 2.3.1.50: serine C-palmitoyltransferase (BRENDA) (part 4 of 5)

Beattie, A.E.; Clarke, D.J.; Wadsworth, J.M.; Lowther, J.; Sin, H.L.; Campopiano, D.J. Reconstitution of the pyridoxal 5-phosphate (PLP) dependent enzyme serine palmitoyltransferase (SPT) with pyridoxal reveals a crucial role for the phosphate during catalysis (2013), Chem. Commun. (Camb. ), 49, 7058-7060.
Organisms: Sphingomonas paucimobilis
Protein: spt (Q93UV0)
Reaction and mechanism: palmitoyl-CoA + L-serine = CoA + 3-dehydro-D-sphinganine + CO2 (the reaction proceeds via several intermediate states, the pyridoxal 5'-phosphate cofactor binds to an active site lysine residue as an internal aldimine/Schiffs base (I). The L-serine displaces the lysine residue (Lys265) to form the PLP-L-serine external aldimine (II). Deprotonation of II gives a carbanion/quinonoid species (III) which condenses in a Claisen-like manner with the acyl-CoA thioester substrate to form a PLP-beta-keto acid, which then decarboxylates to generate the PLP-KDS product quinonoid (IV). This then reprotonates to form PLP-KDS aldimine (V) which is finally displaced by Lys265. The step releasing CoA and CO2 and producing the quinonoid intermediate species is irreversible. Interaction between the hydroxyl group of the L-serine substrate and the 5'-phosphate group of pyridoxal 5'-phosphate occurs in the formation of the external aldimine II, overview)
Natural substrates and products: palmitoyl-CoA + L-serine -> CoA + 3-dehydro-D-sphinganine + CO2
Substrates and products: no activity with L-phosphoserine; palmitoyl-CoA + L-serine -> CoA + 3-dehydro-D-sphinganine + CO2 (interaction between the hydroxyl group of the L-serine substrate and the 5'-phosphate group of pyridoxal 5'-phosphate. This interaction is important for substrate specificity and optimal catalytic efficiency)
Cofactors: pyridoxal 5'-phosphate (dependent on, bound by lysine 265 residue, interaction between the hydroxyl group of the L-serine substrate and the 5'-phosphate group of pyridoxal 5'-phosphate. This interaction is important for substrate specificity and optimal catalytic efficiency)
KM: Michaelis-Menten kinetics.The regenerated enzyme displays similar Km and kcat values to the purified enzyme, with only a small increase in the Km for L-serine; 0.0356 mM for palmitoyl-CoA (recombinant wild-type enzyme, pH 7.5, 25°C); 1.6 mM for L-serine (recombinant wild-type enzyme, pH 7.5, 25°C)
kcat: 1.54 s-1 for L-serine (recombinant wild-type enzyme, pH 7.5, 25°C)
kcat/KM: 0.9625 mM-1 s-1 for L-serine (recombinant wild-type enzyme, pH 7.5, 25°C)
Function: evolution (the enzyme belongs to the PLP-superfamily and a member of the alpha-oxoamine synthase family (AOS, fold type I)); the interaction between the hydroxyl group of the L-serine substrate and the 5'-phosphate group of pyridoxal 5'-phosphate is important for substrate specificity and optimal catalytic efficiency. Structure of the PLP-L-serine external aldimine intermediate of the enzyme, PDB ID 2W8J, overview; physiological function (the enzyme is required for de novo sphingolipid biosynthesis)
pH optimum: 7.5 (assay at)
Temperature optimum: 25 °C (assay at)
Names used: serine palmitoyltransferase; SPT

Hirata, Y.; Yamamori, N.; Kono, N.; Lee, H.C.; Inoue, T.; Arai, H. Identification of small subunit of serine palmitoyltransferase a as a lysophosphatidylinositol acyltransferase 1-interacting protein (2013), Genes Cells, 18, 397-409.
Organisms: Homo sapiens
Protein: SPTSSA (Q969W0)
Natural substrates and products: the small subunit of serine palmitoyltransferase a (ssSPTa) as an lysophosphatidylinositol acyltransferase 1 (LPIAT1)-interacting protein
Function: malfunction (knockdown of small subunit of serine palmitoyltransferase a decreases the an lysophosphatidylinositol acyltransferase 1-dependent incorporation of exogenous aracidonic acid into phosphatidylinositol but does not affect the in vitro enzyme activity of an lysophosphatidylinositol acyltransferase 1 in the microsomal fraction. ssSPTa knockdown decreases the protein level of LPIAT1 in the crude mitochondrial fraction but not in total homogenate or the microsomal fraction); metabolism (the small subunit of serine palmitoyltransferase a (ssSPTa) as an lysophosphatidylinositol acyltransferase 1 (LPIAT1)-interacting protein and colocalizes with LPIAT1 in cultured mammalian cells); physiological function (the small subunit of serine palmitoyltransferase a (ssSPTa) plays a role in fatty acid remodeling of phosphatidyl inositol, probably by facilitating the MAM localization oflysophosphatidylinositol acyltransferase 1, LPIAT1)
Localisation: endoplasmic reticulum; membrane (in mitochondria-associated membrane); microsome
Variants: knockdown of small subunit of serine palmitoyltransferase a, ssSPTa
Cloning: recombinant expression of ssSPTa, tagged with EGFP at its N-terminus, in HEK-293 cells
Names used: serine palmitoyltransferase a

Bode, H.; Bourquin, F.; Suriyanarayanan, S.; Wei, Y.; Alecu, I.; Othman, A.; Von Eckardstein, A.; Hornemann, T. HSAN1 mutations in serine palmitoyltransferase reveal a close structure-function-phenotype relationship (2016), Hum. Mol. Genet., 25, 853-865.
Organisms: Homo sapiens
Protein: SPTLC1 (O15269) (and O15270 subunits SPTLC1 (O15269) and SPTLC2(O15270); subunits SPTLC1 and SPTLC2)
Natural substrates and products: palmitoyl-CoA + L-serine -> CoA + 3-dehydro-D-sphinganine + CO2
Substrates and products: palmitoyl-CoA + L-alanine low activity with the wild-type enzyme, but increased activity with some mutants of the enzyme, overview; products: CoA + (2S)-2-aminooctadecan-3-one + CO2; palmitoyl-CoA + L-serine -> CoA + 3-dehydro-D-sphinganine + CO2
Function: malfunction hereditary sensory and autonomic neuropathy type 1 (HSAN1) is a rare autosomal dominant inherited peripheral neuropathy caused by mutations in the SPTLC1 and SPTLC2 subunits of serine palmitoyltransferase. The mutations induce a permanent shift in the substrate preference from L-serine to L-alanine, which results in the pathological formation of atypical and neurotoxic 1-deoxy-sphingolipids. Overview of clinical features of HSAN1 patients with SPTLC1 mutations, genotype-phenotype association in HSAN1; wild-type and mutant enzyme structure homology modeling and structure-function analyses, overview
Source tissue: brain
Variants: A182P naturally occuring mutation in subunit LCB1 involved in hereditary sensory and autonomic neuropathy type I disease, and associated with increased synthesis of neurotoxic 1-deoxy-sphingolipids; C133W naturally occuring mutation in subunit LCB1 involved in hereditary sensory and autonomic neuropathy type I disease, the mutant shows showa a significantly increased canonical activity and is associated with increased synthesis of neurotoxic 1-deoxy-sphingolipids; C133Y naturally occuring mutation in subunit LCB1 involved in hereditary sensory and autonomic neuropathy type I disease, the mutant shows showa a significantly increased canonical activity and is associated with increased synthesis of neurotoxic 1-deoxy-sphingolipids; G246R expression of mutant G246R in in LYB cells, which is the same mutation that is present in LYB endogenously, neither restores canonical activity nor results in the formation of 1-deoxy-sphingolipids; G382V naturally occuring mutation in subunit LCB2 involved in hereditary sensory and autonomic neuropathy type I disease, and associated with increased synthesis of neurotoxic 1-deoxy-sphingolipids; I504F naturally occuring mutation in subunit LCB2 involved in hereditary sensory and autonomic neuropathy type I disease, the mutant shows showa a significantly increased canonical activity and is associated with increased synthesis of neurotoxic 1-deoxy-sphingolipids; I505Y naturally occuring mutation in subunit LCB2 involved in hereditary sensory and autonomic neuropathy type I disease, and associated with increased synthesis of neurotoxic 1-deoxy-sphingolipids. The mutant shows an increased canonical activity and increased formation of C20 sphingoid base, associated with an exceptionally severe HSAN1 phenotype, where C20 sphingosine levels are also confirmed in plasma of patients; mutations associated with the mild form cluster around the active site, whereas mutations associated with the severe form are located on the surface of the enzyme protein. Overview of clinical features of HSAN1 patients with SPTLC1 mutations, genotype-phenotype association in HSAN1; S331F naturally occuring mutation in subunit LCB1 involved in hereditary sensory and autonomic neuropathy type I disease, and associated with increased synthesis of neurotoxic 1-deoxy-sphingolipids. The mutant shows an increased canonical activity and increased formation of C20 sphingoid base, associated with an exceptionally severe HSAN1 phenotype, where C20 sphingosine levels are also confirmed in plasma of patients. Expression of the p.S331F mutant in enzyme-deficient LYB cells fully restores canonical activity, and activity is even 9-10fold higher compared with the wild-type subunit; S331Y naturally occuring mutation in subunit LCB1 involved in hereditary sensory and autonomic neuropathy type I disease, and associated with increased synthesis of neurotoxic 1-deoxy-sphingolipids.The mutant shows an increased canonical activity and increased formation of C20 sphingoid base, associated with an exceptionally severe HSAN1 phenotype, where C20 sphingosine levels are also confirmed in plasma of patients; S384F naturally occuring mutation in subunit LCB2 involved in hereditary sensory and autonomic neuropathy type I disease, and associated with increased synthesis of neurotoxic 1-deoxy-sphingolipids
Subunits: heterodimer the membrane-bound heterodimer composed of two subunits SPTLC1 and SPTLC2
Cloning: expression of wild-type and mutant enzymes in HEK-293 cells. The overexpression of wild-type subunit SPTLC1 does not increase SPT enzyme activity compared with controls (empty vector), whereas overexpressing subunit SPTLC2 results in a 2fold increase in enzyme activity
Names used: serine palmitoyltransferase; SPT

Wadsworth, J.M.; Clarke, D.J.; McMahon, S.A.; Lowther, J.P.; Beattie, A.E.; Langridge-Smith, P.R.; Broughton, H.B.; Dunn, T.M.; Naismith, J.H.; Campopiano, D.J. The chemical basis of serine palmitoyltransferase inhibition by myriocin (2013), J. Am. Chem. Soc., 135, 14276-14285.
Organisms: Sphingomonas paucimobilis
Protein: spt (Q93UV0)
Reaction and mechanism: palmitoyl-CoA + L-serine = CoA + 3-dehydro-D-sphinganine + CO2 (pyridoxal 5'-phosphate dependent reaction mechanism, key active site residues are His159, Asp231, His234, and Lys265)
Natural substrates and products: palmitoyl-CoA + L-serine -> CoA + 3-dehydro-D-sphinganine + CO2
Cofactors: pyridoxal 5'-phosphate (dependent on)
Inhibitors (-): myriocin (i.e. (2S,3R,4R,6E)-2-amino-3,4-dihydroxy-2-(hydroxymethyl)-14-oxo-6-eicosenoic acid, or thermozymocidin and ISP-1, is a fungal natural product, kinetics and molecular mechanism of enzyme inhibition, overview. Myriocin is a potent SPT enzyme inhibitor. It initially forms an external aldimine with pyridoxal 5'-phosphate at the active site, the structure of the resulting co-complex explains its nanomolar affinity for the enzyme. The cofactor-inhibitor co-complex, PLP-myriocin aldimine, catalytically degrades via an unexpected retro-aldol-like cleavage mechanism to a C18 aldehyde which in turn acts as a suicide inhibitor of the enzyme by covalent modification of the essential catalytic lysine. This dual mechanism of inhibition rationalizes the extraordinary potency and longevity of myriocin inhibition. Incubations of enzyme SPT with myriocin is consistent with the formation of an initial enzyme-inhibitor complex which is noncovalent in nature and reversible, albeit with a very slow off rate (koff), the PLP-myriocin aldimine as the initial competitive inhibitory species. In contrast, for the enzyme preincubated with myriocin for 16 h, no detectable regain in activity is observed after dialysis either at 3 or 24 h, the second formed covalent adduct acts as an irreversible inhibitor of enzyme SPT)
KM: Michaelis-Menten kinetics of wild-type and mutant enzyme
Function: metabolism (sphingolipids are essential components of cellular membranes formed from the condensation of L-serine and a long-chain acyl thioester. This first step is catalyzed by the pyridoxal 5'-phosphate-dependent enzyme serine palmitoyltransferase); key active site residues are His159, Asp231, His234, and Lys265
Variants: K265A (site-directed mutagenesis, the mutant is unable to bind pyridoxal 5'-phosphate, structure of a SPT K265A:PLP-myriocin external aldimine complex, molecular replacement study)
pH optimum: 7.5-8 (assay at)
Temperature optimum: 25 °C (assay at)
Crystal structure: determination of the crystal structure of enzyme mutant K265A that diffract to 1.6 A resolution and contain a canonical dimer in the asymmetric unit. Crystallization of the wild-type SPT:PLP-myriocin aldimine complex is not possible, most likely due to aldimine degradation
Cloning: recombinant expression of His-tagged wild-type and mutant enzymes in Escherichia coli strain BL21(DE3)
Purification: recombinant His-tagged wild-type and mutant enzymes from Escherichia coli strain BL21(DE3) by nickel affinity chromatography and gel filtration
Names used: serine palmitoyltransferase; SPT

Harmon, J.M.; Bacikova, D.; Gable, K.; Gupta, S.D.; Han, G.; Sengupta, N.; Somashekarappa, N.; Dunn, T.M. Topological and functional characterization of the ssSPTs, small activating subunits of serine palmitoyltransferase (2013), J. Biol. Chem., 288, 10144-10153.
Organisms: Homo sapiens
Natural substrates and products: palmitoyl-CoA + L-serine -> CoA + 3-dehydro-D-sphinganine + CO2
Substrates and products: stearoyl-CoA + L-serine -> CoA + (2S)-2-amino-1-hydroxyicosan-3-one + CO2
Cofactors: pyridoxal 5'-phosphate
Activators (+): small activating subunit of serine palmitoyltransferase (ssSPT, the small subunits of human serine palmitoyltransferase (hssSPTs) are glycoproteins and activate the catalytic hLCB1/hLCB2 heterodimer. Two isoforms exist, ssSPTa and ssSPTb, a single amino acid, residue 25, difference between ssSPTa and ssSPTb is responsible for the acyl-CoA preference of heterotrimers containing each isoform. the role of the small activating subunits of serine palmitoyltransferase, ssSPTs, is to increase SPT activity without compromising substrate specificity. Activity and acyl-CoA selectivity of the ssSPTs reside in the conserved core. Deletion of the N-terminal 10 amino acids of small activating subunit of serine palmitoyltransferase isoforms ssSPTa or ssSPTb has no effect on the ability of the proteins to activate hLCB1/hLCB2a heterodimers sufficiently to complement growth of yeast lacking endogenous serine palmitoyltransferase. The region responsible for the acyl-CoA selectivity of ssSPTa lays between residues Ser11 and Glu27, the acyl-CoA selectivity does not lie in the C-terminal region of ssSPTb, overview)
Function: metabolism (eukaryotic serine palmitoyltransferase is an integral endoplasmic reticulum membrane protein that contains a head-to-tail heterodimer of two related but distinct subunits, LCB1 and LCB2, with a single catalytic site. There are additional subunits necessary for maximal activity as well as associated negative regulatory components); physiological function (the role of the small activating subunits of serine palmitoyltransferase, ssSPTs, is to increase SPT activity without compromising substrate specificity)
Localisation: endoplasmic reticulum membrane (the N-termini of the small activating subunit of serine palmitoyltransferase isoforms are locatedin the cytosol, their C-termini in the lumen, and they contain a single transmembrane domain)
Post-translational modification: glycoprotein (the small activating subunits of serine palmitoyltransferase, ssSPTs, are glycoproteins and are part of the enzyme complex)
Variants: deletion of the N-terminal 10 amino acids of small activating subunit of serine palmitoyltransferase isoforms ssSPTa or ssSPTb has no effect on the ability of the proteins to activate hLCB1/hLCB2a heterodimers sufficiently to complement growth of yeast lacking endogenous serine palmitoyltransferase. A chimera in which residues Glu27 to Pro54 of ssSPTa are replaced with residues Glu27 to Pro54 of ssSPTb or a chimera in which residues Glu27 to Gln68 of ssSPTa are replaced by residues Glu27 to Asn76 of ssSPTb is expressed in yeast, along with hLCB1 and hLCB2a, microsomal SPT assays show that both chimeric heterotrimers prefer palmitoyl-CoA as a substrate
Subunits: the small activating subunits of serine palmitoyltransferase, ssSPTs, are glycoproteins and are part of the enzyme complex
pH optimum: 8.1 (assay at)
Temperature optimum: 37 °C (assay at)
Cloning: expression of wild-type and mutant smalll subunits isoforms of serine palmitoyltransferase in yeast microsomes
Names used: serine palmitoyltransferase

Taouji, S.; Higa, A.; Delom, F.; Palcy, S.; Mahon, F.X.; Pasquet, J.M.; Bosse, R.; Segui, B.; Chevet, E. Phosphorylation of serine palmitoyltransferase long chain-1 (SPTLC1) on tyrosine 164 inhibits its activity and promotes cell survival (2013), J. Biol. Chem., 288, 17190-17201.
Organisms: Canis lupus familiaris, Homo sapiens
Protein: E2RKV3 [Canis lupus familiaris]; SPTLC1 (O15269) (subunit hLCB1) [Homo sapiens]
Natural substrates and products: palmitoyl-CoA + L-serine -> CoA + 3-dehydro-D-sphinganine + CO2 [Homo sapiens, Canis lupus familiaris]
Cofactors: pyridoxal 5'-phosphate (required) [Homo sapiens, Canis lupus familiaris]
Metals and ions: Mn2+ (required) [Homo sapiens, Canis lupus familiaris]
Function: malfunction (enzyme inhibition promotes cell survival) [Homo sapiens, Canis lupus familiaris]; metabolism (serine palmitoyltransferase long chain-1 (SPTLC1) is the first enzyme of sphingolipid biosynthesis) [Homo sapiens]; physiological function (phosphorylation of serine palmitoyltransferase long chain-1 (SPTLC1) on tyrosine 164 by the fusion kinase BCR-ABL inhibits the SPTLC1 enzyme activity. Inhibition of BCR-ABL kinase using either imatinib or shRNA-mediated silencing leads to the activation of SPTLC1 and to increased apoptosis in both K562 and LAMA-84 cells, a mechanistic explanation for imatinib-mediated cell death) [Homo sapiens]
Expression: imatinib does not affect SPTLC1 expression [Homo sapiens, Canis lupus familiaris]
Localisation: endoplasmic reticulum [Homo sapiens, Canis lupus familiaris]; microsome [Homo sapiens]; microsome (rough endoplasmic reticulum microsomes) [Canis lupus familiaris]; ABL-mediated phosphorylation of enzyme SPTLC1 affects its endoplasmic reticulum localization [Homo sapiens, Canis lupus familiaris]
Source tissue: K-562 cell [Homo sapiens]; LAMA-84 cell [Homo sapiens]; pancreas [Canis lupus familiaris]
Post-translational modification: phosphoprotein (phosphorylation of serine palmitoyltransferase long chain-1 (SPTLC1) on tyrosine 164 by the fusion kinase ABL inhibits the SPTLC1 enzyme activity. ABL-mediated phosphorylation of SPTLC1 affects its endoplasmic reticulum localization) [Canis lupus familiaris]; phosphoprotein (phosphorylation of serine palmitoyltransferase long chain-1 (SPTLC1) on tyrosine 164 by the fusion kinase BCR-ABL inhibits the SPTLC1 enzyme activity. Inhibition of BCR-ABL kinase using either imatinib or shRNA-mediated silencing leads to the activation of SPTLC1 and to increased apoptosis in both K562 and LAMA-84 cells. ABL-mediated phosphorylation of SPTLC1 affects its endoplasmic reticulum localization) [Homo sapiens]
Variants: Y164F (site-directed mutagenesis, the mutant shows increased serine palmitoyltransferase activity compared to the wild-type enzyme. The Y164F mutation also promotes the remodeling of cellular sphingolipid content, thereby sensitizing K562 cells to apoptosis. the Y164F mutation affects SPTLC1 subcellular localization, induction of apoptosis, and sell sensitivity to imatinib) [Homo sapiens]
pH optimum: 8 (assay at) [Homo sapiens, Canis lupus familiaris]
Temperature optimum: 37 °C (assay at) [Homo sapiens, Canis lupus familiaris]
Names used: SPT [Homo sapiens, Canis lupus familiaris]

Chakraborty, M.; Lou, C.; Huan, C.; Kuo, M.S.; Park, T.S.; Cao, G.; Jiang, X.C. Myeloid cell-specific serine palmitoyltransferase subunit 2 haploinsufficiency reduces murine atherosclerosis (2013), J. Clin. Invest., 123, 1784-1797.
Organisms: Mus musculus
Protein: Sptlc2 (P97363)
Substrates and products: palmitoyl-CoA + L-serine -> CoA + 3-dehydro-D-sphinganine + CO2
Function: malfunction myeloid cell-specific serine palmitoyltransferase subunit 2 haploinsufficiency reduces murine atherosclerosis. SPT subunit 2-haploinsufficient (Sptlc2+/-) macrophages have significantly lower SM levels in plasma membrane and lipid rafts. This reduction not only impairs inflammatory responses triggered by TLR4 and its downstream NF-kappaB and MAPK pathways, but also enhances reverse cholesterol transport mediated by ABC transporters. LDL receptor-deficient (Ldlr-/-) mice transplanted with Sptlc2+/- bone marrow cells exhibit significantly fewer atherosclerotic lesions after high-fat and high-cholesterol diet feeding. Additionally, Ldlr-/- mice with myeloid cell-specific Sptlc2 haploinsufficiency exhibit significantly less atherosclerosis than controls. Sptlc2 haploinsufficiency in macrophages leads to significant reductions of SM, glucosylceramide, and GM3 in macrophage plasma membranes and lipid rafts, resulting in altered raft distribution. Detailed phenotype overview; metabolism serine palmitoyltransferase is the first and rate-limiting enzyme of the de novo biosynthetic pathway of sphingomyelin. Both serine palmitoyltransferase and sphingomyelin are implicated in the pathogenesis of atherosclerosis, the development of which is driven by macrophages
Localisation: membrane
Source tissue: macrophage bone marrow–derived; myeloid cell
Names used: serine palmitoyltransferase; SPT

Liu, L.; Martin, R.; Chan, C. Palmitate-activated astrocytes via serine palmitoyltransferase increase BACE1 in primary neurons by sphingomyelinases (2013), Neurobiol. Aging, 34, 540-550.
Organisms: Rattus norvegicus, Rattus norvegicus Sprague Dawley
Natural substrates and products: palmitoyl-CoA + L-serine -> CoA + 3-dehydro-D-sphinganine + CO2 [Rattus norvegicus, Rattus norvegicus Sprague Dawley]
Function: malfunction (inhibiting the enzyme in the astrocytes decreases the levels of both TNFalpha and interleukin-1beta in the conditioned media, which in turn reduced the neural and acidic sphingomyelinase activities and BACE1 level in primary neurons, overview) [Rattus norvegicus]; physiological function (serine palmitoyltransferase in the astrocytes increases ceramide levels, which enhances the release of cytokines that mediate the activation of neural and acidic sphingomyelinase (N-SMase and A-SMase) in the neurons, to propagate the deleterious effects of palmitate, i.e. BACE1 upregulation and amyloidogenesis in primary rat neurons, overview) [Rattus norvegicus]
Source tissue: astrocyte (primary rat cortical astrocytes) [Rattus norvegicus]; neuron (primary) [Rattus norvegicus]
Names used: serine palmitoyltransferase [Rattus norvegicus]; SPT [Rattus norvegicus]

Ernst, D.; Murphy, S.M.; Sathiyanadan, K.; Wei, Y.; Othman, A.; Laura, M.; Liu, Y.T.; Penno, A.; Blake, J.; Donaghy, M.; Houlden, H.; Reilly, M.M.; Hornemann, T. Novel HSAN1 mutation in serine palmitoyltransferase resides at a putative phosphorylation site that is involved in regulating substrate specificity (2015), Neuromolecular Med., 17, 47-57.
Organisms: Homo sapiens
Protein: SPTLC2 (O15270) (subunit SPTLC2; British families)
Natural substrates and products: 1-deoxysphingolipids are atypical sphingolipids that are formed by the enzyme serine palmitoyltransferase due to a promiscuous use of L-alanine over its canonical substrate L-serine. Wild-type SPT forms 1-deoxysphingolipids under certain conditions, and elevated levels are found in individuals with the metabolic syndrome and diabetes; palmitoyl-CoA + L-alanine -> CoA + (2S)-2-aminooctadecan-3-one + CO2 (wild-type enzyme can metabolize L-alanine under certain conditions); palmitoyl-CoA + L-serine -> CoA + 3-dehydro-D-sphinganine + CO2
Function: malfunction (the S384D but not the S384E mutation is associated with increased 1-deoxysphingolipids formation); metabolism (several mutations in SPT are associated with the hereditary sensory and autonomic neuropathy type I, HSAN1. Wild-type SPT forms 1-deoxysphingolipids under certain conditions, and elevated levels are found in individuals with the metabolic syndrome and diabetes); physiological function (specificity of wild-type SPT might by dynamically regulated by a phosphorylation at position S384)
Post-translational modification: phosphoprotein (the enzyme is phosphorylated at S284 regulating its substrate specificity)
Variants: S384A (a subunit SPTLC2 phosphorylation site mutant, the mutation has no effect n enzyme activity); S384D (a subunit SPTLC2 phosphorylation site mutant, the mutation is associated with increased 1-deoxysphingolipids formation); S384E (a subunit SPTLC2 phosphorylation site mutant, the mutation is not associated with increased 1-deoxysphingolipids formation); S384F (a subunit SPTLC2 phosphorylation site mutant, naturally occuring in hereditary sensory and autonomic neuropathy type I, HSAN1, families. Affected patients showed elevated plasma 1-deoxysphingolipid levels and expression of the S384F mutant in HEK-293 cells increased 1-deoxysphingolipid formation); Y387F (a subunit SPTLC2 phosphorylation site mutant, the mutation has no effect n enzyme activity); Y387F/S384A (a subunit SPTLC2 phosphorylation sites mutant, the mutation has no effect n enzyme activity)
pH optimum: 8 (assay at)
Temperature optimum: 37 °C (assay at)
Cloning: recombinant stable expression of mutant and wild-type SPTLC2 subunit in HEK293 cells
Names used: serine palmitoyltransferase; SPT

Kimberlin, A.N.; Majumder, S.; Han, G.; Chen, M.; Cahoon, R.E.; Stone, J.M.; Dunn, T.M.; Cahoon, E.B. Arabidopsis 56-amino acid serine palmitoyltransferase-interacting proteins stimulate sphingolipid synthesis, are essential, and affect mycotoxin sensitivity (2013), Plant Cell, 25, 4627-4639.
Organisms: Arabidopsis thaliana
Activators (+): small subunits of serine palmitoyltransferase (isoforms ssSPTa and ssSPTb, UniProt A8MSB8 and F4IPU5, strongly stimulate SPT activity. Small subunit ssSPTa transcripts are more enriched in all organs and over 400fold more abundant in pollen than small subunit ssSPTb transcripts. Homozygous ssSPTa T-DNA mutants are not recoverable, and 50% nonviable pollen is detected in heterozygous ssspta mutants. The small subunits are essential for male gametophytes, are important for mycotoxin fumonisin B1 sensitivity, and limit sphingolipid synthesis in planta)
Inhibitors (-): mycotoxin fumonisin B1 (enzyme sensitivity to the inhibitor is increased by small subunit ssSPTa overexpression)
Function: malfunction (homozygous ssSPTa T-DNA mutants are not recoverable, and 50% nonviable pollen is detected in heterozygous ssSpta mutants. Pollen viability is recovered by expression of wild-type ssSPTa or ssSPTb under control of the ssSPTa promoter, indicating ssSPTa and ssSPTb functional redundancy. SPT activity and sensitivity to the PCD-inducing mycotoxin fumonisin B1 are increased by ssSPTa overexpression. Conversely, SPT activity and mycotoxin fumonisin B1 sensitivity are reduced in ssSPTa RNA interference lines); metabolism (serine palmitoyltransferase, composed of LCB1 and LCB2 subunits, catalyzes the primary regulatory point for sphingolipid synthesis); physiological function (enzyme activators, the small subunits are essential for male gametophytes, are important for mycotoxin fumonisin B1 sensitivity, and limit sphingolipid synthesis in planta)
Localisation: microsome
Source tissue: pollen (small subunit ssSPTa transcripts are more enriched in all organs and over 400fold more abundant in pollen than small subunit ssSPTb transcripts)
Variants: T-DNA disruption of ssSPTa results in loss of pollen viability
Subunits: heterodimer (serine palmitoyltransferase is composed of LCB1 and LCB2 subunits)
Cloning: recombinant expression of FLAG-tagged enzyme subunit LCB1 and of Myc-tagged enzyme subunit LCB2 in Saccharomyces cerevisiae microsomes. Expressing the Arabidopsis thaliana LCB1/LCB2 heterodimers has very low SPT activity, whereas coexpression of Arabidopsis thaliana ssSPTs, ssSPTa and ssSPTb, derived 56-amino acid polypeptides in a Saccharomyces cerevisiae enzyme SPT null mutant and stimulate SPT enzyme activity of the Arabidopsis LCB1/LCB2 heterodimer by over 100fold through physical interaction with LCB1/LCB2. Transient Agrobacterium tumefaciens-mediated transformation of Nicotiana benthaminana with YFP-labeled small subunits of serine palmitoyltransferase, ssSPTa and ssSPTb
Names used: serine palmitoyltransferase; SPT

Miklosz, A.; Lukaszuk, B.; Baranowski, M.; Gorski, J.; Chabowski, A. Effects of inhibition of serine palmitoyltransferase (SPT) and sphingosine kinase 1 (SphK1) on palmitate induced insulin resistance in L6 myotubes (2013), PLoS ONE, 8, e85547.
Organisms: Rattus norvegicus
Natural substrates and products: palmitoyl-CoA + L-serine -> CoA + 3-dehydro-D-sphinganine + CO2
Inhibitors (-): myriocin (both short and prolonged time of inhibition of the enzyme by myriocin is sufficient to prevent ceramide accumulation and simultaneously reverse palmitate induced inhibition of insulin-stimulated glucose transport)
Function: malfunction (both short and prolonged time of inhibition of the enzyme by myriocin is sufficient to prevent ceramide accumulation and simultaneously reverse palmitate induced inhibition of insulin-stimulated glucose transport); metabolism (the first and rate-limiting step of de novo synthesis is the condensation of a fatty acyl-CoA, usually palmitoyl-CoA, with serine, which is catalyzed by the enzyme serine palmitoyltransferase to form 3-dehydrosphinganin)
Source tissue: L-6 myoblast cell; myotube; skeletal muscle cell
Names used: serine palmitoyltransferase; SPT

Adachi, R.; Asano, Y.; Ogawa, K.; Oonishi, M.; Tanaka, Y.; Kawamoto, T. Pharmacological characterization of synthetic serine palmitoyltransferase inhibitors by biochemical and cellular analyses (2018), Biochem. Biophys. Res. Commun., 497, 1171-1176 .
Organisms: Homo sapiens
Protein: SPTLC1 (O15269) (AND O15270 AND Q9NUV7 subunit SPT1 and SPT2 and SPT3)
Natural substrates and products: palmitoyl-CoA + L-serine -> CoA + 3-dehydro-D-sphinganine + CO2
Substrates and products: palmitoyl-CoA + L-serine -> CoA + 3-dehydro-D-sphinganine + CO2
Cofactors: pyridoxal 5'-phosphate
Inhibitors (-): 2-chloro-N-[(7S)-4-(3,4-dimethoxybenzoyl)-1-(propan-2-yl)-4,5,6,7-tetrahydro-1H-pyrazolo[4,3-b]pyridin-7-yl]benzamide; myriocin; N-[(7S)-4-(5,6-dimethoxypyridine-3-carbonyl)-1-(propan-2-yl)-4,5,6,7-tetrahydro-1H-pyrazolo[4,3-b]pyridin-7-yl]-2-(trifluoromethoxy)benzamide; [N-[(7S)-4-(3,4-dimethoxybenzoyl)-1-[5-(3-[2-[(3,5-dimethyl-1H-pyrrol-2-yl-kappaN)methylidene]-2H-pyrrol-5-yl-kappaN]propanamido)pentyl]-4,5,6,7-tetrahydro-1H-pyrazolo[4,3-b]pyridin-7-yl]-2-(trifluoromethoxy)benzamidato](difluorido)boron
Localisation: endoplasmic reticulum
Source tissue: HCC-4006 cell; non-small cell lung cancer cell
Molecular weight: 480000 gel filtration
Names used: serine palmitoyltransferase; SPT; SPT1 subunit; SPT2 subunit; SPT3 subunit
IC50 (mM): 0.00000013 subunit SPT2, at pH 8.0 and 25°C Homo sapiens myriocin 0.00000024 subunit SPT2, at pH 8.0 and 25°C Homo sapiens [N-[(7S)-4-(3,4-dimethoxybenzoyl)-1-[5-(3-[2-[(3,5-dimethyl-1H-pyrrol-2-yl-kappaN)methylidene]-2H-pyrrol-5-yl-kappaN]propanamido)pentyl]-4,5,6,7-tetrahydro-1H-pyrazolo[4,3-b]pyridin-7-yl]-2-(trifluoromethoxy)benzamidato](difluorido)boron 0.00000041 subunit SPT3, at pH 8.0 and 25°C Homo sapiens myriocin 0.00000076 subunit SPT2, at pH 8.0 and 25°C Homo sapiens N-[(7S)-4-(5,6-dimethoxypyridine-3-carbonyl)-1-(propan-2-yl)-4,5,6,7-tetrahydro-1H-pyrazolo[4,3-b]pyridin-7-yl]-2-(trifluoromethoxy)benzamide 0.0000008 subunit SPT2, at pH 8.0 and 25°C Homo sapiens 2-chloro-N-[(7S)-4-(3,4-dimethoxybenzoyl)-1-(propan-2-yl)-4,5,6,7-tetrahydro-1H-pyrazolo[4,3-b]pyridin-7-yl]benzamide 0.0000008 subunit SPT3, at pH 8.0 and 25°C Homo sapiens [N-[(7S)-4-(3,4-dimethoxybenzoyl)-1-[5-(3-[2-[(3,5-dimethyl-1H-pyrrol-2-yl-kappaN)methylidene]-2H-pyrrol-5-yl-kappaN]propanamido)pentyl]-4,5,6,7-tetrahydro-1H-pyrazolo[4,3-b]pyridin-7-yl]-2-(trifluoromethoxy)benzamidato](difluorido)boron 0.0000016 subunit SPT3, at pH 8.0 and 25°C Homo sapiens N-[(7S)-4-(5,6-dimethoxypyridine-3-carbonyl)-1-(propan-2-yl)-4,5,6,7-tetrahydro-1H-pyrazolo[4,3-b]pyridin-7-yl]-2-(trifluoromethoxy)benzamide 0.0000041 subunit SPT3, at pH 8.0 and 25°C Homo sapiens 2-chloro-N-[(7S)-4-(3,4-dimethoxybenzoyl)-1-(propan-2-yl)-4,5,6,7-tetrahydro-1H-pyrazolo[4,3-b]pyridin-7-yl]benzamide